A KEGG ortholog group

This ortholog is single-stranded TG1-3 DNA-binding protein.
KEGG ortholog K28514
Symbol: TCG1
